Complex: DTNBP1(1B)-HDAC3 complex
Species: Homo sapiens
Database: CORUM
Description: DTNBP1(1B) is a splice variant of DTNBP1.Dysbindin-1 formed a protein complex with HDAC3 in human neuroblastoma cells and in mouse brain. The interaction between dysbindin-1 and HDAC3 occurred in an isoform-specific manner: HDAC3 coupled with dysbindin-1A and -1B, but not -1C (PMID:25196196).
Functions: regulation of phosphorylation
Cell line: Neuroblastoma cells
Purification: coimmunoprecipitation; pull down
Reference: PMID 25196196

Subunits (2):
- HDAC3 (histone deacetylase 3): Histone deacetylase 3
- DTNBP1 (dystrobrevin binding protein 1): Dysbindin
